Target: YJU2B
Organism: Homo sapiens
Identifier: P13994
Protein name: Probable splicing factor YJU2B

Regulation collected from pathway and interaction resources:
1. Signalling regulators without a cited paper, each acts on YJU2B: TRIM24 [PhosphoPoint]
2. Binding partners, no direction known: EEF1A1 [HPRD, SPIKE; PMID 16169070]; NINL [HPRD, SPIKE; PMID 16189514]; TRAF2 [HPRD, SPIKE; PMID 16189514]; ZBTB16 [HPRD, SPIKE; PMID 16169070]; ZNF165 [HPRD, HuRI, InnateDB, IntAct, SPIKE; PMID 16189514, 31515488, 32296183]; ZNF24 [HPRD, HuRI, IntAct, SPIKE; PMID 16189514, 31515488, 32296183]; ZNF572 [HuRI, IntAct; PMID 25416956, 32296183]

Intercellular roles and location: intracellular